MNXR107963: cis-3,4-leucopelargonidin:NADP+ 4-oxidoreductase

Reaction: (2R,3R)-dihydrokaempferol (MNXM1125) + H(+) (MNXM1) + NADPH (MNXM738702) = (2R,3S,4S)-3,4-leucopelargonidin (MNXM2221) + NADP(+) (MNXM5)
Mass and charge balanced.
Compounds:
- (2R,3R)-dihydrokaempferol (MNXM1125; chebi:15401), C15H12O6, charge 0, SMILES O=C1C2=C(O)C=C(O)C=C2O[C@H](C2=CC=C(O)C=C2)[C@H]1O
- H(+) (MNXM1; mnx:PROTON), H, charge 1, SMILES [H+]
- NADPH (MNXM738702; chebi:57783), C21H26N7O17P3, charge -4, SMILES NC(=O)C1=CN([C@@H]2O[C@H](COP(=O)([O-])OP(=O)([O-])OC[C@H]3O[C@@H](N4C=NC5=C4N=CN=C5N)[C@H](OP(=O)([O-])[O-])[C@@H]3O)[C@@H](O)[C@H]2O)C=CC1
- (2R,3S,4S)-3,4-leucopelargonidin (MNXM2221; chebi:17343), C15H14O6, charge 0, SMILES OC1=CC=C([C@H]2OC3=C(C(O)=CC(O)=C3)[C@H](O)[C@@H]2O)C=C1
- NADP(+) (MNXM5; chebi:58349), C21H25N7O17P3, charge -3, SMILES NC(=O)C1=CC=C[N+]([C@@H]2O[C@H](COP(=O)([O-])OP(=O)([O-])OC[C@H]3O[C@@H](N4C=NC5=C4N=CN=C5N)[C@H](OP(=O)([O-])[O-])[C@@H]3O)[C@@H](O)[C@H]2O)=C1
EC numbers: 1.1.1.219 (dihydroflavanol 4-reductase)

The same reaction in each source database:
- KEGG R03123 (cis-3,4-leucopelargonidin:NADP+ 4-oxidoreductase): cis-3,4-Leucopelargonidin + NADP+ <=> Dihydrokaempferol + NADPH + H+
- MetaCyc DIHYDROKAEMPFEROL-4-REDUCTASE-RXN: (2R,3S,4S)-leucopelargonidin + NADP+ <= (+)-dihydrokaempferol + NADPH + H+
- Rhea 23016: (2R,3S,4S)-3,4-leucopelargonidin + NADP(+) = (2R,3R)-dihydrokaempferol + NADPH + H(+)
- ModelSEED rxn02238 (cis-3,4-leucopelargonidin:NADP+ 4-oxidoreductase; NADPH-dihydromyricetin reductase; R03123; dihydroflavanol 4-reductase; dihydrokaempferol 4-reductase; dihydromyricetin reductase; dihydroquercetin reductase): NADP + cis-3,4-Leucopelargonidin = NADPH + H+ + Aromadendrin
- ModelSEED rxn38079 (DIHYDROKAEMPFEROL-4-REDUCTASE-RXN.e; NADPH-dihydromyricetin reductase; cis-3,4-leucopelargonidin:NADP+ 4-oxidoreductase; dihydroflavanol 4-reductase; dihydrokaempferol 4-reductase; dihydromyricetin reductase; dihydroquercetin reductase): NADPH + H+ + Aromadendrin = NADP + cis-3,4-Leucopelargonidin
